protein KASH5
KEGG ortholog K22595
Symbol: CCDC155, KASH5

[Diseases]
  Premature ovarian failure (H00627)
  Spermatogenic failure (H01282)

[Functional classification]
  KEGG Orthology (KO) > Brite Hierarchies > Protein families: genetic information processing > Chromosome and associated proteins
  Chromosome and associated proteins > Eukaryotic type > Centrosome formation proteins > LINC complex

[Genes in model organisms]
  Homo sapiens (human): KASH5
  Mus musculus (house mouse): Kash5
  Rattus norvegicus (rat): Kash5

[References]
  Morimoto A et al. A conserved KASH domain protein associates with telomeres, SUN1, and dynactin during mammalian meiosis. J Cell Biol 198:165-72 (2012) doi:10.1083/jcb.201204085
